# superpathway of sulfate assimilation and cysteine biosynthesis (SULFATE-CYS-PWY)

Organism: Pseudomonas aeruginosa PAO1
Source: PAMDB

## Proteins
Phosphoadenosine phosphosulfate reductase (cysH, PA1756); Sulfite reductase [NADPH] hemoprotein beta-component (cysI, PA1838); Sulfate adenylyltransferase subunit 2 (cysD, PA4443); Sulfate adenylyltransferase subunit 1 (cysN, PA4442); Adenylyl-sulfate kinase (cysC, PA1393); Cysteine synthase B (cysM, PA0932); Cysteine synthase A (cysK, PA2709); probable cysteine synthase probable O-acetylserine sulfhydrylase (PA2104); Phosphoserine aminotransferase (serC, PA3167); D-3-phosphoglycerate dehydrogenase (serA, PA0316); probable phosphoserine phosphatase (PA4960); homoserine kinase (thrH, PA1757)

## Metabolites
phosphate; NAD+; 3-phospho-D-glycerate; NADH; 2-oxoglutarate; 3-phospho-L-serine; L-glutamate; 3-phospho-hydroxypyruvate; L-cysteine; acetate; acetyl-CoA; L-serine; O-acetyl-L-serine; coenzyme+A; ADP; ATP; sulfate; adenosine+5%27-phosphosulfate; diphosphate; adenosine+3%27,5%27-bisphosphate; phosphoadenosine-5%27-phosphosulfate; hydrogen+sulfide; NADP+; H2O; H+; sulfite; NADPH